A KEGG ortholog group

Diseases:
* Aicardi-Goutieres syndrome (H00290)

Functional classification:
* KEGG Orthology (KO) > Brite Hierarchies > Protein families: genetic information processing > Spliceosome
* KEGG Orthology (KO) > Brite Hierarchies > RNA family > Non-coding RNAs
* Spliceosome > Splicing related RNAs
* Non-coding RNAs > Small nuclear RNA > Sm-class snRNA

Name of this ortholog: U7 small nuclear RNA
KEGG ortholog K28308
Symbol: RNU7

Genes in model organisms:
* Homo sapiens (human): RNU7-1, 124900889, 124901190, 124901191, 124901192, 124901522, 124901523, 124902076, 124902077, 124902821, 124903094, 124903096, 124903097, 124903782, 124904111, 124904112, 124904364, 124904732, 124904741, 124904748, 124904756, 124904769, 124905170, 124905265, 124906135, 124906137, 124906342, 124906343
* Mus musculus (house mouse): Gm24249, Gm26482, Gm57510, Gm57511, Gm22841, Gm23986, Gm25267, Gm57525, Gm22815, Gm22836, Gm26409, Gm22339, Gm25884, Gm25602, Gm57562, Gm57563, Gm24732, Gm27934, Gm57564, Gm27393, Gm25486, Gm23779, Gm57611, Gm22218, Gm57612, Gm57613, Gm26296, Gm24487, Gm23665, Gm23475, Gm25702, Gm24390, Gm26151, Gm57625, Gm24440, Gm57632, Gm57633, Gm23352, Gm23859, Gm22788, Gm23411, Gm23581, Gm23016, Gm57658, Gm57665, Gm27510, Gm24577, Gm57690, Gm57691, Gm57692, Gm27343, Gm25056, Gm57705, Gm27811, Gm57706, Gm57707, Gm27579, Gm27521, Gm22100, Gm25010, Gm26087, Gm57722, Gm57723, Gm24512, Gm57736, Gm57737, Gm23067, Gm26160, Gm57751, Gm27549, Gm24784, Rnu7
* Drosophila melanogaster (fruit fly): snRNA:U7
* Rattus norvegicus (rat): 120093937, 120093939, 120094434, 120095381, 120095382, 120102614, Rnu7-97

References:
* Soldati D and Schumperli D. Structural and functional characterization of mouse U7 small nuclear RNA active in 3' processing of histone pre-mRNA. Mol Cell Biol 8:1518-24 (1988) PMID:3380087
